octa-methyl tetracontatricosanoic acid (C34:0, 8 methyl-branched carbons) (cpd16003) in ModelSEED biochemistry

formula C42H83O2, charge -1, mass 619.0

BiGG omtta

Formed in:
- 2 NADPH + 3 H+ + D-methylmalonyl-CoA + hepta-methyl dotriacontanoic acid (7 methyl branches) <=> H2O + 2 NADP + CoA + CO2 + octa-methyl tetracontatricosanoic acid (C34:0, 8 methyl-branched carbons) (rxn10750)
Consumed in:
- 4 H+ + Palmitate + TRHL + hepta-methyl triacontanoic acid (C30:0, plus 7 methyl branches) + 2 octa-methyl tetracontatricosanoic acid (C34:0, 8 methyl-branched carbons) <=> 4 H2O + tetra-acyl trehalose (rxn10674)
- 4 H+ + Palmitate + hepta-methyl triacontanoic acid (C30:0, plus 7 methyl branches) + 2 octa-methyl tetracontatricosanoic acid (C34:0, 8 methyl-branched carbons) + trehalose 2 sulfate <=> 4 H2O + sulfonated tetra-acyl trehalose (rxn10742)
- NADPH + O2 + H+ + octa-methyl tetracontatricosanoic acid (C34:0, 8 methyl-branched carbons) <=> H2O + NADP + 10 hydroxy octa-methyl tetracontatricosanoic acid (C34:0, 8 methyl-branched carbons, 1 hydroxylated carbon) (rxn10747)